Reaction: H+ + NADPH + Cortisol <-> NADP+ + 11beta,17alpha,21-Trihydroxypregnenolone (SABIO-RK)